CHRNA1
Organism: Homo sapiens
Protein name: Acetylcholine receptor subunit alpha

Ligands in cell-cell communication lists:
SLURP1 (Secreted Ly-6/uPAR-related protein 1): listed by CellChatDB (via LIANA), CellChatDB v2, OmniPath ligrecextra; SLURP signalling; secreted signaling; KEGG: hsa04080
SLURP2 (Secreted Ly-6/uPAR domain-containing protein 2): listed by CellChatDB (via LIANA), CellChatDB v2, OmniPath ligrecextra; SLURP signalling; secreted signaling; KEGG: hsa04080
Acetylcholine: listed by MEBOCOST, MetaLinksDB; metabolite receptor; metabolite activation; PMID 28045942
WNT9A (Protein Wnt-9a): listed by NicheNet v1, NicheNet v2; predicted
WNT9B (Protein Wnt-9b): listed by NicheNet v1, NicheNet v2; predicted
Acetylcholine (made or released through CHAT): listed by CellPhoneDB v5; Signaling by Acetylcholine; ligand-receptor
Ach (made or released through CHAT+SLC18A3): listed by NeuronChatDB; Neurotransmitter
CHAT (Choline O-acetyltransferase): listed by OmniPath ligrecextra